Pathway figure: Mechanism through which MnO2–Pt(iv) nanoparticles induce an MR switch and activation of apoptotic pathway in response to biologically available reducing agents in cancer cells
Paper: Redox double-switch cancer theranostics through Pt(iv) functionalised manganese dioxide nanostructures. Beatriz Brito, et al. Nanoscale. 2023 Jun 30;15(25):10763-10775. PMC10311465, F1

Caption: Schematic representation of the mechanism through which MnO2–Pt(iv) nanoparticles induce an MR switch and activation of apoptotic pathway in response to biologically available reducing agents in cancer cells.
